Schematic overview of glycolysis and mitochondrial respiration
The role of glycolysis and mitochondrial respiration in the formation and functioning of endothelial tip cells during angiogenesis. Bahar Yetkin-Arik, et al. Sci Rep. 2019;9:12608. PMC6717205, F1

Schematic overview of glycolysis and mitochondrial respiration. Glycolysis and mitochondrial respiration are two major energy-yielding pathways. Glucose is converted into pyruvate in the glycolytic pathway. The fate of pyruvate is dependent on many factors, of which oxygen availability is important. In anaerobic conditions, pyruvate is converted into lactate by LDHA in the cytoplasm. LDHB converts lactate into pyruvate. PFBFB3 enzymes generate fructose-2,6-biphosphate (F2,6P2), an allosteric activator of 6-phosphofructo-1-kinase (PFK-1) that is involved in one of the rate-limiting steps of glycolysis by the conversion of fructose-6-phosphate (F6P) to fructose-1,6-biphosphate (F1,6P2). ECAR is a measure of lactic acid levels, generated by anaerobic glycolysis. In aerobic conditions, pyruvate enters the citric acid cycle via the PDH complex, and is catabolized by oxidative phosphorylation, and ATP is produced by ATP synthase (complex Ѵ). OCR is a measure of oxygen utilization in cells and is an indicator of mitochondrial function. The conversion of glucose into lactate generates 2 ATP per glucose molecule as compared to 36 ATP per glucose molecule when the oxidative phosphorylation is used. 2-NBDG; 2-[N-(7-nitobenz-2-oxa-1,3-diazol-4-yl)-amino]-2-deoxy-D glucose. 2-DG; 2-deoxyglucose. Glut; glucose transporters. G-6-P; glucose-6-phosphate. F-6-P; fructose-6-phosphate. PFKFB3; 6-phosphofructo-2-kinase/fructose-2,6-biphosphatase 3. F-2,6-BP; fructose-2,6-biphosphate. F-1,6-P; fructose-1,6-phosphate. LDHA; lactate dehydrogenase A. LDHB; lactate dehydrogenase B. PDH; pyruvate dehydrogenase. NADH; nicotinamide adenine dinucleotide. FADH2; flavin adenine dinucleotide. H+; proton. OxPhos; oxidative phosphorylation. ECAR; extracellular acidification rates. OCR; oxygen consumption rates. ADP; adenosine 5′-diphosphate. ATP; adenosine 5′-triphosphate.

Candidate Homo sapiens genes, from OCR of the figure and alias matching: PFKFB3, F2, LDHA, LDHB
